EC 3.2.1.78: mannan endo-1,4-beta-mannosidase (BRENDA) (part 4 of 7)
Reaction: Manbeta(1-4)Manbeta(1-4)Manbeta(1-4)Manbeta(1-4)Man + H2O = Manbeta(1-4)Manbeta(1-4)Man + Manbeta(1-4)Man

Kim, d.o..Y.; Ham, S.J.; Lee, H.J.; Cho, H.Y.; Kim, J.H.; Kim, Y.J.; Shin, D.H.; Rhee, Y.H.; Son, K.H.; Park, H.Y. Cloning and characterization of a modular GH5 beta-1,4-mannanase with high specific activity from the fibrolytic bacterium Cellulosimicrobium sp. strain HY-13 (2011), Biores. Technol., 102, 9185-9192.
Organisms: Cellulosimicrobium sp., Cellulosimicrobium sp. HY-13
Protein: manH (G3FBL1) (member of glycosyl hydrolase family 5) [Cellulosimicrobium sp., Cellulosimicrobium sp. HY-13]
Substrates and products: ivory nut mannan + H2O -> mannotriose + mannotetraose + mannopentaose + mannohexaose (product: main products, at 14%, 25%, 20%, and 13%, respectively) [Cellulosimicrobium sp., Cellulosimicrobium sp. HY-13]; locust bean gum + H2O -> mannopentaose (product: 44%, main product) [Cellulosimicrobium sp., Cellulosimicrobium sp. HY-13]; no substrate: mannobiose, or 4-nitrophenyl sugar derivatives [Cellulosimicrobium sp., Cellulosimicrobium sp. HY-13]
Activators (+): Sodium azide (hydrolysis of locust bean gum is enhanced by approximately 1.45fold in poresence of sodium azide) [Cellulosimicrobium sp.]
Inhibitors (-): Cu2+ (more than 50% inhibition) [Cellulosimicrobium sp.]; EDTA (5 mM, 20% residaul activity) [Cellulosimicrobium sp.]; Fe2+ (more than 50% inhibition) [Cellulosimicrobium sp.]; Zn2+ (more than 50% inhibition) [Cellulosimicrobium sp.]
Specific activity: 8498 µmol/min/mg (substrate locust bean gum, pH 6.0, 50°C) [Cellulosimicrobium sp.]; 14710 µmol/min/mg (substrate ivory nut mannan, pH 6.0, 50°C) [Cellulosimicrobium sp.]
Function: physiological function (enzyme strongly binds to ivory nut mannan, Avicel, chitosan, and chitin, but does not attach to curdlan, insoluble oat spelt xylan, lignin, or poly(3-hydroxybutyrate)) [Cellulosimicrobium sp.]
Post-translational modification: proteolytic modification (sequence contains a N-terminal signal peptide of 24 amino acids) [Cellulosimicrobium sp.]
Subunits: x * 44000, SDS-PAGE, x * 43767, calculated [Cellulosimicrobium sp.]
Molecular weight: 43767 Da (x * 44000, SDS-PAGE, x * 43767, calculated) [Cellulosimicrobium sp.]; 44000 Da (x * 44000, SDS-PAGE, x * 43767, calculated) [Cellulosimicrobium sp.]
pH optimum: 6 [Cellulosimicrobium sp.]
Temperature optimum: 50 °C [Cellulosimicrobium sp.]
pI: 4.6 (calculated) [Cellulosimicrobium sp.]
pH stability: 5.5-9 (1 h, more than 80% residual activity) [Cellulosimicrobium sp.]
Thermal stability: 50 °C (half-life 15 min) [Cellulosimicrobium sp.]
Cloning: expression in Escherichia coli [Cellulosimicrobium sp.]
Names used: ManH [Cellulosimicrobium sp.]

Zahura, U.A.; Rahman, M.M.; Inoue, A.; Tanaka, H.; Ojima, T. An endo-beta-1,4-mannanase, AkMan, from the common sea hare Aplysia kurodai (2010), Comp. Biochem. Physiol. B, 157, 137-143.
Organisms: Aplysia kurodai
Protein: member of glycosyl hydrolase family 5
Substrates and products: guar gum galactomannan + H2O -> ?; konjac glucomannan + H2O -> ?; preferably degrades a linear beta-1,4-mannan from green algae Codium fragile producing tri- and disaccharides. no substrate: carboxymethyl cellulose, agarose, dextran and xylan; tara gum galactomannan + H2O -> ?
Activators (+): 2-mercaptoethanol (153% of initial activity); dithiothreitol (129% of initial activity)
Inhibitors (-): Ag+ (48% residual activity); Fe3+ (30.6% residual activity); Mg2+ (84% residual activity)
Specific activity: 27.4 µmol/min/mg (pH 7.0, 30°C)
Source tissue: digestive juice
Subunits: x * 40000, SDS-PAGE
Molecular weight: 40000 Da (x * 40000, SDS-PAGE)
pH optimum: 7
pH range: 4-7.5
Temperature optimum: 55 °C
pH stability: 4 (40°C, 20 min, stable)
Thermal stability: 52 °C (20 min, 50% residual activity)

Zahura, U.A.; Rahman, M.M.; Inoue, A.; Tanaka, H.; Ojima, T. cDNA cloning and bacterial expression of an endo-beta-1,4-mannanase, AkMan, from Aplysia kurodai (2011), Comp. Biochem. Physiol. B, 159, 227-235.
Organisms: Aplysia kurodai
Protein: AkmanA (E5RSM0)
Post-translational modification: proteolytic modification (sequence contains a N-terminal signal peptide of 17 amino acids)
Subunits: x * 39961, calculated
Molecular weight: 39961 Da (x * 39961, calculated)
pH range: 6 (rapid loss of activity above, recombinant enzyme); 7.5 (rapid loss of activity above, native enzyme)
Temperature optimum: 45 °C (recombinant enzyme)
Thermal stability: 38 °C (20 min, 50% residual activity, recombinant enzyme)
Cloning: expression in Escherichia coli

Lin, J.; Pantalone, V.R.; Li, G.; Chen, F. Molecular cloning and biochemical characterization of an endo-beta-mannanase gene from soybean for soybean meal improvement (2011), J. Agric. Food Chem., 59, 4622-4628.
Organisms: Glycine max
Natural substrates and products: enzyme is active in hydrolyzing the beta-mannan-rich cell wall of soybean seeds
Substrates and products: locust bean gum + H2O -> ?
Inhibitors (-): Mn2+ (5 mM, 50% residual activity)
KM: for locust bean gum (KM value is 34.9 mg/ml, pH 5.0, 28°C)
kcat: 25.2 s-1 for locust bean gum (pH 5.0, 28°C)
Source tissue: cotyledon (specifically expressed in cotyledons of seedling); seedling (specifically expressed in cotyledons of seedling)
pH optimum: 5
Temperature optimum: 50 °C
Thermal stability: 37 °C (stable up to); 50 °C (30 min, 20% residual activity)
Cloning: expression in Escherichia coli
Names used: Man1

Fu, X.; Huang, X.; Liu, P.; Lin, L.; Wu, G.; Li, C.; Feng, C.; Hong, Y. Cloning and characterization of a novel mannanase from Paenibacillus sp. BME-14 (2010), J. Microbiol. Biotechnol., 20, 518-524.
Organisms: Paenibacillus sp., Paenibacillus sp. BME-14
Protein: man26B (C6KL35) (sequence consists of a carbohydrate binding module belonging to family 6 and a family 26 catalytic domain) [Paenibacillus sp., Paenibacillus sp. BME-14]
Substrates and products: konjac glucomannan + H2O -> ? [Paenibacillus sp., Paenibacillus sp. BME-14]; locust bean gum + H2O -> ? [Paenibacillus sp., Paenibacillus sp. BME-14]
Metals and ions: Pb2+ (slight stimulation) [Paenibacillus sp.]; Zn2+ (slight stimulation) [Paenibacillus sp.]
Inhibitors (-): 2-mercaptoethanol (1 mM, 54% residual activity) [Paenibacillus sp.]; Ca2+ (1 mM, 83% residual activity) [Paenibacillus sp.]; Cu2+ (1 mM, 76% residual activity) [Paenibacillus sp.]; Hg2+ (1 mM, 4% residual activity) [Paenibacillus sp.]; K+ (1 mM, 62% residual activity) [Paenibacillus sp.]; Mn2+ (1 mM, 63% residual activity) [Paenibacillus sp.]; not inhibitory: Mg2+, Co2+, EDTA [Paenibacillus sp.]
KM: for locust bean gum (KM value is 3.8 mg/ml) [Paenibacillus sp.]
Variants: deletion of the CBM6 domain increases the enzyme stability while enabling it to retain 80% and 60% of its initial activity after treatment at 80°C and 90°C for 30 min [Paenibacillus sp.]
Subunits: x * 53600, calculated [Paenibacillus sp.]
Molecular weight: 53600 Da (x * 53600, calculated) [Paenibacillus sp.]
pH optimum: 4.5 [Paenibacillus sp.]
pH range: 4-8.5 [Paenibacillus sp.]
Temperature optimum: 60 °C [Paenibacillus sp.]
Temperature range: 35-65 °C [Paenibacillus sp.]; 70 °C (40% of maximum activity) [Paenibacillus sp.]
Thermal stability: 60 °C (half-life 12 min) [Paenibacillus sp.]
Names used: Man26b [Paenibacillus sp.]

Iglesias-Fernandez, R.; Rodriguez-Gacio, M.C.; Barrero-Sicilia, C.; Carbonero, P.; Matilla, A. Three endo-beta-mannanase genes expressed in the micropylar endosperm and in the radicle influence germination of Arabidopsis thaliana seeds (2011), Planta, 233, 25-36.
Organisms: Arabidopsis thaliana
Protein: MAN7 (Q9FJZ3), MAN6 (Q9LZV3), MAN5 (Q9M0H6)
Function: physiological function (germination time in T-DNA insertion mutant almost doubles compared to wild-type. Enzyme is important for the germination of Arabidopsis thaliana seeds by facilitating the hydrolysis of the mannan-rich endosperm cell walls); physiological function (T-DNA insertion mutant germinates later than the wild type. Enzyme is important for the germination of Arabidopsis thaliana seeds by facilitating the hydrolysis of the mannan-rich endosperm cell walls)
Expression: up-regulated (expression upon seed imbibition)
Source tissue: endosperm; radicle; seed
Names used: Man5; Man7

Goncalves, A.M.; Silva, C.S.; Madeira, T.I.; Coelho, R.; de Sanctis, D.; San Romao, M.V.; Bento, I. Endo-beta-D-1,4-mannanase from Chrysonilia sitophila displays a novel loop arrangement for substrate selectivity (2012), Acta Crystallogr. Sect. D, 68, 1468-1478.
Organisms: Neurospora sitophila, Neurospora sitophila DSM 16514
Protein: man5 (I4IY26) (i.e. Neurospora sitophila, gene man5) [Neurospora sitophila, Neurospora sitophila DSM 16514]
Natural substrates and products: the native wild-type enzyme shows bifunctional activity as both an endo-glucanase and an endo-mannanase, substrate specificity, overview [Neurospora sitophila, Neurospora sitophila DSM 16514]
Substrates and products: 4-nitrophenyl beta-D-mannopyranoside + H2O -> 4-nitrophenol + beta-D-mannopyranose [Neurospora sitophila, Neurospora sitophila DSM 16514]; azo-carob galactomannan + H2O -> ? [Neurospora sitophila, Neurospora sitophila DSM 16514]; the enzyme also show transglycosylation activity [Neurospora sitophila, Neurospora sitophila DSM 16514]
Function: evolution (the enzyme belongs to the glycosyl hydrolase family 5, GH5, structure comparisons, the overall fold of the enzyme is strongly conserved, overview. The enzyme displays the typical (beta/alpha)8-barrel fold and a unique structural arrangement of three surface loops that stretch over the active centre, promoting an altered topography of the binding cleft) [Neurospora sitophila]; tertiary structure, active site and substrate binding site structures analysis, detailed overview. Two tryptophan residues that provide the hydrophobic stacking of the +1 subsite Trp125 and Trp271,is 9.5 A, making bulkier branched substrates difficult to accommodate [Neurospora sitophila]
Source tissue: solid state fermentation on medium containing microcrystalline cellulose [Neurospora sitophila]
Post-translational modification: glycoprotein (the enzyme shows two different N-glycosylation sites. The first site Asn63 contains two linked N-acetylglucosamine residues. This glycosylation may have a structural role in stabilizing structural elements, as there are hydrogen bonds between the glucosamine residues and Ile67 and Leu71, which both belong to a very long loop (residues 64-84), and Val136 located on helix 4. The other site Asn319 is not fully occupied, suggesting disorder or perhaps different populations of glycosylation) [Neurospora sitophila]
Variants: mutagenesis of Trp271 at the +1 subsite plays a crucial role in the enhanced transglycosylation activity [Neurospora sitophila]
Subunits: the enzyme adopts the (beta/alpha)8-barrel fold [Neurospora sitophila]
Crystal structure: hanging drop vapour diffusion method, mixing of 6.5 mg/ml protein in 20 mM Tris-HCl, pH 7.6, with reservoir solution containing 0.1 M magnesium chloride, 0.1 M sodium acetate pH 4.5, 23% w/v PEG 3350, 20°C, method optimization, X-ray diffraction structure determination and analysis at 1.40 A resolution, molecular replacement [Neurospora sitophila]
Cloning: gene man5, DNA and amino acid sequence determination and analysis [Neurospora sitophila]
Purification: native enzyme by ultrafiltration and anion exchange chromatography [Neurospora sitophila]
Names used: CsMan5 [Neurospora sitophila]; endo-beta-D-1,4-mannanase [Neurospora sitophila]

Chiyanzu, I.; Brienzo, M.; Garcia-Aparicio, M.P.; Goergens, J.F. Application of endo-beta-1,4,D-mannanase and cellulase for the release of mannooligosaccharides from steam-pretreated spent coffee ground (2014), Appl. Biochem. Biotechnol., 172, 3538-3557.
Organisms: Aspergillus aculeatus
Protein: gene manA
Natural substrates and products: the enzyme is involved in release of mannooligosaccharides from spent coffee ground cleaving the backbone at random locations in galactomannan, glucomannan, galactoglucomannan and mannan
Substrates and products: locust bean gum + H2O -> ?
Specific activity: recombinant enzyme in Yarrowia lipolytica is produced with an activity of 183.5 U/ml and 0.23 mg protein/ml
Expression: up-regulated (recombinant enzyme production is improved by 150% via supplementation with 0.2% sodium benzoate and 35% sorbitol as a preservative and stabiliser, respectively)
pH optimum: 4.8 (assay at)
Temperature optimum: 80 °C (recombinant enzyme)
Temperature range: 30-90 °C (activity range, profile overview)
Thermal stability: glycerol at 30-40%, potassium sorbate/sodium benzoate at 0.2%, and sorbitol at 30-35% enhances enzyme thermostability and activity, overview; 60 °C (a combination of mannanase with 0.2% sodium benzoate and 30% or 35% sorbitol presents the highest relative activity of about 150% when incubated at 60°C for 4 h, the control retains 63% of the initial activity)
Cloning: gene manA, recombinant expression in and secretion from Yarrowia lipolytica
Purification: recombinant extracellular enzyme from Yarrowia lipolytica culture supernatant by ultrafiltration
Names used: endo-beta-1,4,D-mannanase; ManA; ManA/HmA

Lu, H.; Luo, H.; Shi, P.; Huang, H.; Meng, K.; Yang, P.; Yao, B. A novel thermophilic endo-beta-1,4-mannanase from Aspergillus nidulans XZ3: functional roles of carbohydrate-binding module and Thr/Ser-rich linker region (2014), Appl. Microbiol. Biotechnol., 98, 2155-2163.
Organisms: Aspergillus nidulans, Aspergillus nidulans XZ3
Protein: gene man5XZ3 [Aspergillus nidulans, Aspergillus nidulans XZ3]
Substrates and products: guar gum + H2O -> ? (41.2% of the activity with locust bean gum) [Aspergillus nidulans, Aspergillus nidulans XZ3]; locust bean gum + H2O -> mannobiose + mannotriose + mannotetraose (best substrate; product: hydrolysis products are 17.2% mannobiose, 37.4% mannotriose, 9.9% mannotetraose, and 35.5% other unidentified oligosaccharides) [Aspergillus nidulans, Aspergillus nidulans XZ3]; no activity with beechwood xylan, 4-nitrophenyl beta-D-glucopyranoside, 4-nitrophenyl beta-D-mannoside, and carboxymethyl cellulose [Aspergillus nidulans, Aspergillus nidulans XZ3]
Activators (+): acetone (activates the wild-type enzyme and mutant Man5DELTACBM at 40-60% v/v, no effect on mutant Man5DELTACL) [Aspergillus nidulans]; SDS (the wild-type enzyme slightly at 0.5-1.0% v/v, inhibits the mutant enzymes) [Aspergillus nidulans]; Triton X-100 (activates the wild-type enzyme slightly at 0.5% v/v, inhibits the mutant enzymes) [Aspergillus nidulans]
KM: Km values with ocust bean gum are 0.9 mg/ml for wild-type enzyme, 0.8 mg/ml for mutant Man5DELTACBM, and 1.1 mg/ml for mutant Man5DELTACL [Aspergillus nidulans]
Function: evolution (the enzyme belongs to the glycosyl hydrolase family 5, GH5) [Aspergillus nidulans]
Localisation: extracellular (the enzyme is secreted) [Aspergillus nidulans]
Post-translational modification: glycoprotein (one potential N-glycosylation site, Asn98-Phe99-Thr100, the enzyme is deglycosylated by endo-beta-N-acetylglucosaminidase H. The Thr/Ser-rich linker region has numerous putative O-glycosylation sites) [Aspergillus nidulans]
Variants: generation of two truncated enzyme mutants lacking the family 1 carbohydrate-binding module Man5DELTACBM or the family 1 carbohydrate-binding module and the Thr/Ser-rich linker region, Man5DELTACL, respectively. The mutant enzymes show significantly altered secondary structures compared to the wild-type enzyme, overview. Removal of the family 1 carbohydrate-binding module alone improves the thermostability of the enzyme, but additional removal of the linker region results in worse thermostability. The mutants are less stable in presence of acetone, SDS, Triton X-100, or urea compared to the wild-type enzyme [Aspergillus nidulans]
Subunits: x * 63000, glycosylated recombinant wild-type enzyme, SDS-PAGE, x * 58000, glycosylated mutant lacking the CBM1 domain, SDS-PAGE, x * 41000, glycosylated mutant lacking the CBM1 domain and linker region, SDS-PAGE, x * 60000, deglycosylated recombinant wild-type enzyme, SDS-PAGE, x * 55000, deglycosylated mutant lacking the CBM1 domain, SDS-PAGE, x * 38000, deglycosylated mutant lacking the CBM1 domain and linker region, SDS-PAGE [Aspergillus nidulans]; the multimodular enzyme consists of a family 1 carbohydrate-binding module (CBM1), a Thr/Ser-rich linker region, and a catalytic domain [Aspergillus nidulans]
Molecular weight: 38000 Da (x * 63000, glycosylated recombinant wild-type enzyme, SDS-PAGE, x * 58000, glycosylated mutant lacking the CBM1 domain, SDS-PAGE, x * 41000, glycosylated mutant lacking the CBM1 domain and linker region, SDS-PAGE, x * 60000, deglycosylated recombinant wild-type enzyme, SDS-PAGE, x * 55000, deglycosylated mutant lacking the CBM1 domain, SDS-PAGE, x * 38000, deglycosylated mutant lacking the CBM1 domain and linker region, SDS-PAGE) [Aspergillus nidulans]; 41000 Da (x * 63000, glycosylated recombinant wild-type enzyme, SDS-PAGE, x * 58000, glycosylated mutant lacking the CBM1 domain, SDS-PAGE, x * 41000, glycosylated mutant lacking the CBM1 domain and linker region, SDS-PAGE, x * 60000, deglycosylated recombinant wild-type enzyme, SDS-PAGE, x * 55000, deglycosylated mutant lacking the CBM1 domain, SDS-PAGE, x * 38000, deglycosylated mutant lacking the CBM1 domain and linker region, SDS-PAGE) [Aspergillus nidulans]; 55000 Da (x * 63000, glycosylated recombinant wild-type enzyme, SDS-PAGE, x * 58000, glycosylated mutant lacking the CBM1 domain, SDS-PAGE, x * 41000, glycosylated mutant lacking the CBM1 domain and linker region, SDS-PAGE, x * 60000, deglycosylated recombinant wild-type enzyme, SDS-PAGE, x * 55000, deglycosylated mutant lacking the CBM1 domain, SDS-PAGE, x * 38000, deglycosylated mutant lacking the CBM1 domain and linker region, SDS-PAGE) [Aspergillus nidulans]; 58000 Da (x * 63000, glycosylated recombinant wild-type enzyme, SDS-PAGE, x * 58000, glycosylated mutant lacking the CBM1 domain, SDS-PAGE, x * 41000, glycosylated mutant lacking the CBM1 domain and linker region, SDS-PAGE, x * 60000, deglycosylated recombinant wild-type enzyme, SDS-PAGE, x * 55000, deglycosylated mutant lacking the CBM1 domain, SDS-PAGE, x * 38000, deglycosylated mutant lacking the CBM1 domain and linker region, SDS-PAGE) [Aspergillus nidulans]; 60000 Da (x * 63000, glycosylated recombinant wild-type enzyme, SDS-PAGE, x * 58000, glycosylated mutant lacking the CBM1 domain, SDS-PAGE, x * 41000, glycosylated mutant lacking the CBM1 domain and linker region, SDS-PAGE, x * 60000, deglycosylated recombinant wild-type enzyme, SDS-PAGE, x * 55000, deglycosylated mutant lacking the CBM1 domain, SDS-PAGE, x * 38000, deglycosylated mutant lacking the CBM1 domain and linker region, SDS-PAGE) [Aspergillus nidulans]; 63000 Da (x * 63000, glycosylated recombinant wild-type enzyme, SDS-PAGE, x * 58000, glycosylated mutant lacking the CBM1 domain, SDS-PAGE, x * 41000, glycosylated mutant lacking the CBM1 domain and linker region, SDS-PAGE, x * 60000, deglycosylated recombinant wild-type enzyme, SDS-PAGE, x * 55000, deglycosylated mutant lacking the CBM1 domain, SDS-PAGE, x * 38000, deglycosylated mutant lacking the CBM1 domain and linker region, SDS-PAGE) [Aspergillus nidulans]
pH optimum: 5 [Aspergillus nidulans]
pH range: 4-9 (activity range, wild-type enzyme, optimum at pH 5.0, 45% of maximal activity at pH 9.0) [Aspergillus nidulans]
Temperature optimum: 80 °C [Aspergillus nidulans]
Temperature range: 30-90 °C (activity range, wild-type enzyme) [Aspergillus nidulans]
pH stability: 1-2 (purified recombinant wild-type enzyme, 37°C, 1 h, 50% activity remaining) [Aspergillus nidulans]; 3 (purified recombinant wild-type enzyme, 37°C, 1 h, 50% activity remaining) [Aspergillus nidulans]; 4-9 (purified recombinant wild-type enzyme, 37°C, 1 h, stable at) [Aspergillus nidulans]
Thermal stability: removal of the family 1 carbohydrate-binding module alone improves the thermostability of the enzyme, but additional removal of the linker region results in worse thermostability [Aspergillus nidulans]; 30-90 °C (purified recombinant wild-type enzyme, pH 5.0, 1 h, more than 45% of maximal activity at 50-80°C and over 30% activity at 90°C) [Aspergillus nidulans]
Cloning: gene man5XZ3, sequence comparisons, cloning in Escherichia coli strain Trans1-T1, and recombinant expression of wild-type and mutant enzymes fused in frame to the DNA sequence for the Saccharomyces cerevisiae alpha-factor secretory signal peptide and under the control of the methanol-inducible alcohol oxidase promoter in Pichia pastoris strain GS115, induction by methanol, the proteins are secreted [Aspergillus nidulans]
Purification: recombinant wild-type and mutant enzymes from Pichia pastoris strain GS115 culture supernatant by ultrafiltration and anion exchange chromatography to homogeneity [Aspergillus nidulans]
Names used: Man5XZ3 [Aspergillus nidulans]

Hakamada, Y.; Ohkubo, Y.; Ohashi, S. Purification and characterization of beta-mannanase from Reinekea sp. KIT-YO10 with transglycosylation activity (2014), Biosci. Biotechnol. Biochem., 78, 722-728.
Organisms: Reinekea sp. KIT-YO10
Protein: isolated from the seashore of Kanazawa Port in Japan
Natural substrates and products: konjac glucomannan + H2O -> ?
Substrates and products: guar gum + H2O -> ? (1.7% activity compared to konjac glucomannan); ivory nut mannan + H2O -> ? (46% activity compared to konjac glucomannan); konjac glucomannan + H2O -> ? (best substrate); locust bean gum + H2O -> ? (9.6% activity compared to konjac glucomannan); no activity with tamarind xyloglucan, sodium arginate, carboxymethylcellulose, low-melting point agarose, gellan gum, xylan, carrageenan, and laminaran
Inhibitors (-): Ca2+, Mg2+, Mn2+, Fe2+, Ni2+, and Zn2+ have either no effect or a slightly inhibitory effect
KM: Michaelis-Menten kinetics
Specific activity: 236 µmol/min/mg (pH 8.0, 40°C, substrate konjac glucomannan)
Subunits: x * 44300, SDS-PAGE
Molecular weight: 44300 Da (x * 44300, SDS-PAGE)
pH optimum: 9
pH range: 7-9 (over 80% of amximal activity)
Temperature optimum: 70 °C
Temperature range: 30-80 °C (activity range, profile overview)
pH stability: 8 (purified enzyme, 30°C, 30 min, over 90% activity remaining)
Thermal stability: 20-50 °C (purified enzyme, pH 8.0, 20 min, stable at); 70 °C (purified enzyme, pH 8.0, 20 min, loss of 50% activity); 90 °C (purified enzyme, pH 8.0, 20 min, inactivation)
Purification: native enzyme 29.4fold by anion exchange chromatography
Names used: Beta-mannanase; endo-1,4-beta-D-mannanase; Rman

Liao, H.; Li, S.; Zheng, H.; Wei, Z.; Liu, D.; Raza, W.; Shen, Q.; Xu, Y. A new acidophilic thermostable endo-1,4-beta-mannanase from Penicillium oxalicum GZ-2: cloning, characterization and functional expression in Pichia pastoris (2014), BMC Biotechnol., 14, 90.
Organisms: Penicillium oxalicum, Penicillium oxalicum GZ-2
Protein: gene poman5A [Penicillium oxalicum, Penicillium oxalicum GZ-2]
Natural substrates and products: the enzyme catalyzes the random hydrolysis of beta-1,4-mannosidic linkages in the main chain of mannans, glucomannans and galactomannans, main products are mannobiose, mannotriose, and mannopentaose [Penicillium oxalicum, Penicillium oxalicum GZ-2]
Substrates and products: guar gum + H2O -> ? [Penicillium oxalicum, Penicillium oxalicum GZ-2]; locust bean gum + H2O -> ? [Penicillium oxalicum, Penicillium oxalicum GZ-2]
Inhibitors (-): Fe3+ [Penicillium oxalicum]; Hg2+ [Penicillium oxalicum]
KM: Michaelis-Menten kinetics, Km values for locust bean gum, konjac mannan, and guar gum are 7.6 mg/ml, 2.1 mg/ml, and 2.3 mg/ml, respectively, pH 4.0, 80°C [Penicillium oxalicum]
Specific activity: 84.4 U/ml of recombinant enzyme in the culture supernatant of Pichia pastoris, pH 4.0, 80°C [Penicillium oxalicum]; 420.9 µmol/min/mg (purified recombinant enzyme, locust bean gum as substrate, pH 4.0, 80°C) [Penicillium oxalicum]
Function: evolution (the enzyme belongs to the glycosyl hydrolase family 5, GH5) [Penicillium oxalicum]
Localisation: extracellular (the enzyme is secreted) [Penicillium oxalicum]
pH optimum: 4 (recombinant enzyme) [Penicillium oxalicum]
Temperature optimum: 80 °C (recombinant enzyme) [Penicillium oxalicum]
Thermal stability: 60 °C (purified recombinant His6-tagged enzyme, half-life is approximately 58 h at pH 4.0) [Penicillium oxalicum]
Cloning: gene poman5A, recombinant expression of C-terminally His6-tagged extracellular enzyme in and secretion from Pichia pastoris strain GS115 [Penicillium oxalicum]
Purification: recombinant His6-tagged extracellular enzyme from Pichia pastoris strain GS115 culture supernatant by nickel affinity chromatography to homogeneity [Penicillium oxalicum]
Names used: endo-1,4-beta-mannanase [Penicillium oxalicum]; PoMan5A [Penicillium oxalicum]

Aguilera-Galvez, C.; Vasquez-Ospina, J.J.; Gutierrez-Sanchez, P.; Acuna-Zornosa, R. Cloning and biochemical characterization of an endo-1,4-beta-mannanase from the coffee berry borer Hypothenemus hampei (2013), BMC Res. Notes, 6, 333.
Organisms: Hypothenemus hampei
Protein: gene HhMan
Natural substrates and products: the enzyme hydrolyzes high-molecular weight polysaccharides with beta-1,4-glycosidic bonds
Substrates and products: guar gum + H2O -> ?; locust bean gum + H2O -> ?; main by products of the hydrolysis of both guar and locust bean gum are mannose and manno-oligosaccharides of different sizes (mannobiose, mannotriose and mannotetraose). Enzyme mode of action involving a transglycosylation reaction in the mechanism that allows the enzyme to hydrolyze this manno-oligosaccharide. No activity with mannobiose and mannotriose
Inhibitors (-): 4-nitrophenyl-thio-beta-D-mannopyranoside
KM: Km is 2.074 mg/ml with guar gum for the recombinant enzyme at pH 5.5 and 30°C
kcat: 50.87 s-1 for guar gum (pH 5.5, 30°C, recombinant enzyme)
Localisation: extracellular
Subunits: x * 35500, recombinant His6-tagged enzyme, SDS-PAGE, x * 33000, about, enzyme without signal sequence, sequence calculation
Molecular weight: 33000 Da (x * 35500, recombinant His6-tagged enzyme, SDS-PAGE, x * 33000, about, enzyme without signal sequence, sequence calculation); 35500 Da (x * 35500, recombinant His6-tagged enzyme, SDS-PAGE, x * 33000, about, enzyme without signal sequence, sequence calculation)
pH optimum: 5.5 (recombinant enzyme)
pH range: 4-8 (95% activity at pH 5.0 and 75% activity at pH 4.0, pH 6.0 and pH 7.0, 50% at pH 7.5 and pH 8.0)
Temperature optimum: 30 °C (recombinant enzyme)
Temperature range: 10-50 °C (approximately 70% between 10°C and 20°C, 60% activity at 40°C, 30% activity at 50°C)
Cloning: gene HhMan, DNA and amino acid sequence determination and analysis, sequence comparisons, recombinant expression of C-terminally His6-tagged extracellular enzyme in and secretion from Pichia pastoris strain GS115
Application: drug development (the enzyme is a target for the development of inhibitor molecules to be used in pest control strategies to reduce the serious damage caused by the coffee berry borer during coffee cultivation)
Names used: endo-1,4-beta-mannanase

Li, H.; Liu, Z.; Wang, C.; Huang, S.; Zhao, M. Secretory expression and characterization of a novel thermo-stable, salt-tolerant endo-1,4-beta-mannanase of Bacillus subtilis WD23 by Pichia pastoris (2015), Eur. Food Res. Technol., 240, 671-677.
Organisms: Bacillus subtilis, Bacillus subtilis WD23
Protein: D0UH99 (isolated from soil sample of Heilongjiang Liangshui National Nature Reserve) [Bacillus subtilis, Bacillus subtilis WD23]
Metals and ions: Co2+ (activates) [Bacillus subtilis]; Na+, Li+, NH4+, Ca2+, Mg2+ and Ba2+ have no effect on the recombinant mannanase activity [Bacillus subtilis]; NaCl (activates 150% at 100 mg/ml) [Bacillus subtilis]
Inhibitors (-): Al3+ [Bacillus subtilis]; Cu2+ [Bacillus subtilis]; EDTA [Bacillus subtilis]; Fe2+ [Bacillus subtilis]; Fe3+ [Bacillus subtilis]; Hg2+ [Bacillus subtilis]; SDS [Bacillus subtilis]; Zn2+ [Bacillus subtilis]
Specific activity: 4449 µmol/min/mg (purified recombinant enzyme, pH 6.3, 70°C) [Bacillus subtilis]
Localisation: extracellular (the enzyme is secreted) [Bacillus subtilis]
pH optimum: 6.3 (recombinant enzyme) [Bacillus subtilis]
pH range: 4.8-9.1 (recombinant enzyme, more than 80% of the maximum activity at pH 4.8-7.8, the enzyme activity drops rapidly when at below pH 4.8 or above pH 9.1) [Bacillus subtilis]
Temperature optimum: 70 °C (recombinant enzyme) [Bacillus subtilis]
Temperature range: 40-80 °C (recombinant enzyme, over 80% of maximal activity within this range) [Bacillus subtilis]
pH stability: 5.5-7.8 (purified recombinant enzyme, over 80% remaning after 1 h) [Bacillus subtilis]; 6.3-7.1 (purified recombinant enzyme, over 80% remaning after 2 h) [Bacillus subtilis]
Cloning: cloning in Escherichia coli strain JM109, functional overexpression in Pichia pastoris strain GS115, the enzyme is secreted [Bacillus subtilis]
Purification: recombinant enzyme 9.7fold from Pichia pastoris strain GS115 culture supernatant to homogeneity by ammonium sulfate fractionation, dialysis, PEG 20000 fractionation, anion exchange chromatography, ultrafiltration, and gel filtration [Bacillus subtilis]
Names used: endo-1,4-beta-mannanase [Bacillus subtilis]

Yang, H.; Shi, P.; Lu, H.; Wang, H.; Luo, H.; Huang, H.; Yang, P.; Yao, B. A thermophilic beta-mannanase from Neosartorya fischeri P1 with broad pH stability and significant hydrolysis ability of various mannan polymers (2015), Food Chem., 173, 283-289.
Organisms: Aspergillus fischeri, Aspergillus fischeri P1
Protein: gene man5P1 [Aspergillus fischeri, Aspergillus fischeri P1]
Natural substrates and products: the enzyme is highly active towards galactomannan and glucomannan, and exhibits classic endo-activity producing a mixture of mannooligosaccharides [Aspergillus fischeri, Aspergillus fischeri P1]
Substrates and products: galactomannan + H2O -> mannose + mannobiose + mannotriose + mannotetraose + galactose-linked mannotetraose + mannopentaose + mannohexaose (different contents of glucose and mannose, overview; product: product ratio overview) [Aspergillus fischeri]; guar gum + H2O -> mannose + mannobiose + mannotriose + mannotetraose + galactose-linked mannotetraose + mannopentaose + mannohexaose (product: product ratio overview) [Aspergillus fischeri]; locust bean gum + H2O -> mannose + mannobiose + mannotriose + mannotetraose + galactose-linked mannotetraose + mannopentaose + mannohexaose (product: product ratio overview) [Aspergillus fischeri]; mannohexaose + H2O -> ? [Aspergillus fischeri]; mannopentaose + H2O -> ? [Aspergillus fischeri, Aspergillus fischeri P1]; mannotetraose + H2O -> ? [Aspergillus fischeri, Aspergillus fischeri P1]; mannotriose + H2O -> ? [Aspergillus fischeri, Aspergillus fischeri P1]; the enzyme has no exo-activity and is a typical endo-acting beta-mannanase, substrate specificity, overview. No activity with mannobiose, beechwood xylan, barley beta-glucan, 4-nitrophenyl beta-D-mannoside, and carboxymethyl cellulose [Aspergillus fischeri, Aspergillus fischeri P1]
Metals and ions: poor effects by Na+, Ca2+, and Mn2+ [Aspergillus fischeri]
Activators (+): 2-mercaptoethanol [Aspergillus fischeri]
Inhibitors (-): Ag+ [Aspergillus fischeri]; Co2+ [Aspergillus fischeri]; Cu2+ [Aspergillus fischeri]; EDTA [Aspergillus fischeri]; Fe3+ [Aspergillus fischeri]; K+ [Aspergillus fischeri]; Li+ [Aspergillus fischeri]; Mg2+ [Aspergillus fischeri]; the purified recombinant enzyme has a strong resistance to SDS and Ag+ and proteases pepsin and trypsin [Aspergillus fischeri]; Ni2+ [Aspergillus fischeri]; SDS [Aspergillus fischeri]; Zn2+ [Aspergillus fischeri]
KM: recombinant enzyme, Km for locust bean gum is 0.83 ± 0.2 mg/ml, pH 4.0, 80°C [Aspergillus fischeri]
Specific activity: 1703 µmol/min/mg (purified recombinant enzyme, substrate locust bean gum, pH 4.0, 80°C) [Aspergillus fischeri]
Function: evolution (the enzyme belongs to the glycosyl hydrolase family 5, GH5) [Aspergillus fischeri]
Localisation: extracellular (the enzyme contains a putative 19-residue signal peptide at the N-terminus) [Aspergillus fischeri]
Post-translational modification: glycoprotein (the enzyme contains two putative N-glycosylation sites and no O-glycosylation site, deglycosylation by endo-beta-N-acetylglucosaminidase H) [Aspergillus fischeri]
Subunits: x * 39500, about, sequence calculation, x * 43000, recombinant glycosylated enzyme, SDS-PAGE, x * 40000, recombinant deglycosylated enzyme, SDS-PAGE [Aspergillus fischeri]
Molecular weight: 39500 Da (x * 39500, about, sequence calculation, x * 43000, recombinant glycosylated enzyme, SDS-PAGE, x * 40000, recombinant deglycosylated enzyme, SDS-PAGE) [Aspergillus fischeri]; 40000 Da (x * 39500, about, sequence calculation, x * 43000, recombinant glycosylated enzyme, SDS-PAGE, x * 40000, recombinant deglycosylated enzyme, SDS-PAGE) [Aspergillus fischeri]; 43000 Da (x * 39500, about, sequence calculation, x * 43000, recombinant glycosylated enzyme, SDS-PAGE, x * 40000, recombinant deglycosylated enzyme, SDS-PAGE) [Aspergillus fischeri]
pH optimum: 4 (recombinant enzyme) [Aspergillus fischeri]
pH range: 2-9 (recombinant enzyme, over 20% of maximal activity at pH 2.0 and pH 9.0) [Aspergillus fischeri]
Temperature optimum: 80 °C (recombinant enzyme) [Aspergillus fischeri]
Temperature range: 40-90 °C (recombinant enzyme, over 20% of maximal activity within this range) [Aspergillus fischeri]
pI: 5.93 (sequence calculation) [Aspergillus fischeri]
pH stability: 2-12 (purified recombinant enzyme, 1 h, over 65% activity remaining) [Aspergillus fischeri]
Thermal stability: the glycosylation status of the enzyme has no effect on the thermostability [Aspergillus fischeri]; 60 °C (purified recombinant enzyme, 6 h, over 80% activity remaining) [Aspergillus fischeri]; 70 °C (purified recombinant enzyme, 80% activity remaining after 1 h, inactivation after 2 h) [Aspergillus fischeri]
Cloning: gene man5P1, DNA and amino acid sequence determination and analysis, sequence comparisons, recombinant expression of extracellular enzyme in Pichia pastoris strain GS115 [Aspergillus fischeri]
Purification: recombinant extracellular enzyme from Pichia pastoris strain GS115 culture supernatant by ultrafiltration and anion exchange chromatography [Aspergillus fischeri]
Names used: Beta-mannanase [Aspergillus fischeri]; Man5P1 [Aspergillus fischeri]